licochalcone B
Homo sapiens, Comparative Toxicogenomics Database, MeSH C541528

Licochalcone B results in increased expression of mRNA:
- ABCA10, ABCB4, ACHE, ACSBG1, ACTA1, ACTN3, ADAP1, ADAT3, ADM, ADRA1D, ADRA2B, ADRB2, AFMID, AKR1B10, ALDH1A1, ALKAL2, ALOX12, ALOXE3, ANKRD1, AP3B2, AP5Z1, APBB1, APOE, ARC, ARHGEF33, ARL4C, ARL4D, ARL6IP4, ASIC4, ASNS, ATCAY, ATF3, ATG9B, ATP13A4, ATP1A3, ATP6V0C, AURKC, AZU1, B3GNT4, B4GALNT3, BAG3, BAIAP2, BAIAP3, BAMBI, BBC3, BEX2, BICDL2, BIK, BLVRB, BPGM, BRMS1, BST1, BTG2, BTLA, C1QL3, C1QTNF4, CABP7, CACNA2D2, CALB2, CARD9, CASS4, CATSPERG, CBARP, CBX4, CCDC13, CCDC148, CCDC194, CCDC74B, CCDC9, CCM2L, CCN1, CCN2, CCNE1, CCNP, CD14, CD247, CD27, CD4, CD79A, CDC34, CDC42EP2, CDH23, CDK11A, CDK2AP2, CDK5R1, CDKN1A, CDKN1C, CDKN2D, CELF5, CFAP141, CFAP184, CFAP20, CFAP43, CFAP99, CFP, CHAC1, CHCHD7, CHRM4, CHRNA3, CHRNA7, CIMIP2A, CITED2, CKS2, CLDN19, CLDN6, CLDN9, CLU, CNIH3, CNNM4, CNTN2, COL6A2, COX8C, CPLX2, CRISPLD2, CRYBA1, CRYM, CSRNP1, CSRNP2, CSRP2, CTRC, CYP27A1, DACT3, DCAF4L1, DCXR, DDIT3, DDR2, DEDD2, DGAT1, DHDH, DHX58, DIO3, DISP3, DLL4, DLX2, DNAH3, DNAJA4, DNAJB1, DOCK3, DRAP1, DRC1, DUSP2, DUSP5, DUSP7, EEIG1, EFNB2, EFNB3, EGR1, EGR3, EHD1, EIF4A1 (PMID 33647349)
- EIF4A3, EMC9, ENGASE, EPHA2, EPPK1, ERAS, ERF, ESPN, ETV7, EVA1B, EXOC3L2, FAM117A, FAM153A, FAM222A, FAM228B, FAM43A, FAM89B, FAM90A1, FBLL1, FBXO32, FCGBP, FCGR1A, FER1L5, FGF18, FGF22, FGFR3, FITM1, FOS, FOSB, FOSL1, FOXA3, FOXD1, FOXE3, FOXP4, FREY1, FRG2, FRG2C, FRZB, FZD7, GABRR2, GADD45A, GADD45B, GALR2, GATA2, GATA3, GBX2, GCM1, GEM, GET4, GFPT2, GFRA3, GIPC2, GNG13, GNLY, GSTM5, GZMM, H1-4, H2AB3, H2AC12, H2AC14, H2AC16, H2AC19, H2AC21, H2AC8, H2AX, H2BC11, H2BC12, H2BC14, H2BC17, H2BC18, H2BC4, H2BC5, H2BC6, H2BC7, H2BC8, H2BC9, H3C1, H3C10, H3C13, H3C7, H3C8, H4C1, H4C14, H4C3, H4C4, H4C5, H4C9, HAMP, HAPLN2, HAPLN3, HAS1, HAS3, HBA1, HBEGF, HERPUD1, HES6, HES7, HIC2, HIPK4, HMOX1, HOMER2, HPX, HSPA1A, HSPA1B, HSPA1L, HSPA6, HSPA8, HSPB8, HSPB9, HSPH1, HUS1B, ID2, IER5, IER5L, IFI30, IGSF11, INAFM1, INKA1, INSM2, IRF7, IRGC, JMJD6, JPH4, JUN, JUNB, JUND, KANK3, KBTBD8, KCNB1, KCNG2, KCNK4, KCTD5, KDF1, KIF5A, KIRREL2, KLF2, KLF4, KLHL21, KLHL25, KRT16, LAG3, LDLRAD2, LDLRAD4, LENG1, LGALS4, LGI4, LHB, LRRC15, LRRC43, LRRC8A (PMID 33647349)
- LRRN4, LSMEM1, LY6G6C, MAFA, MAFB, MAFF, MAGEB3, MAN1C1, MAP1A, MAP1LC3B2, MAP2K3, MAP3K14, MAP7D2, MAPK8IP1, MARCKSL1, MC5R, MCOLN1, MDFI, MDGA1, METRNL, MEX3B, MEX3D, MFGE8, MGARP, MICALL2, MIR1246, MIR1248, MIR127, MIR1277, MIR1290, MIR1291, MIR143, MIR146A, MIR193A, MIR19A, MIR200A, MIR206, MIR219A2, MIR29B, MIR301B, MIR3609, MIR3651, MIR378G, MIR3960, MIR4449, MIR4488, MIR4508, MIR451A, MIR548U, MIR576, MIR663A, MIR7704, MIR96, MPIG6B, MRPL18, MRPS24, MS4A4E, MSX1, MUC20, MXD1, MYCL, MYLIP, MYO15A, N4BP2L1, NAIF1, NANOS1, NCKAP5L, NECAB1, NEU1, NFATC1, NFKBID, NFKBIZ, NGFR, NHLH1, NIBAN3, NID2, NKX2-5, NKX3-1, NMB, NMRK2, NNAT, NOCT, NOTCH1, NOTCH4, NPHS1, NRARP, NUGGC, NXF1, OAT, OR2B6, OSER1, OSGIN1, OSR2, OTUD5, PDGFA, PEA15, PEAK3, PGBD2, PGF, PHETA1, PHKG1, PHLDA2, PHYHD1, PILRA, PILRB, PITHD1, PKD1L1, PKD1L3, PLAC8L1, PLCXD1, PLEK, PLEKHO2, PLIN2, PLIN5, PLK2, PLK3, PLK5, PLPPR3, PLVAP, PMAIP1, PNCK, PNLDC1, PNPLA2, PNRC1, PODNL1, POU3F1, PPP1R13B, PPP1R15A, PPP1R27, PRR18, PTGER1, PXDC1, PYGM, RAB33A, RAD9B, RADIL, RASD1, RASL10A, RASL11A, RBFOX3, RBM38, RELB, RELL2, RELT, RFTN2, RGCC, RGMA, RGS16, RHCE, RIPOR3 (PMID 33647349)
- RND1, RNF103-CHMP3, RNF19B, RNF225, RNF227, RNF31, RRAD, RSPH6A, RSRP1, S100A1, SAT1, SAXO4, SBSN, SCRT1, SDC4, SDCBP2, SEMA4A, SENP3, SERPINB8, SERPINC1, SERTAD1, SESN2, SESN3, SFN, SFRP5, SGK2, SGSM3, MNMIP1, SHBG, SIRT7, SLC16A11, SLC17A7, SLC25A25, SLC39A4, SLC44A4, SLC5A5, SLC6A13, SLC9A1, SMAD7, SNAI1, SOCS1, SOCS3, SORBS1, SOWAHD, SOX17, SOX9, SP6, SPACDR, SPATA2L, SPATA31F1, SPDYA, SPHK1, SPINDOC, SPON1, SPRY4, SPSB1, SPSB3, SRSF12, STX11, SUMO4, SV2A, SYNDIG1L, SYT11, TACSTD2, TAPBPL, TAS1R1, TAX1BP3, TBR1, TCAP, TEKT2, TENT5B, TENT5C, TF, THBS1, TIGD3, TMEM191B, TMEM191C, TNFRSF10D, TNFRSF12A, TNFSF9, TNK1, TNNC2, TPRN, TRAPPC14, TRIM26, TRIM36, TRIM73, TRIM74, TRNP1, TSC22D2, TSPOAP1, TTC23L, TUBB2A, TUBB3, TUBB4B, TULP2, TYW1B, UAP1, UBA7, UBALD2, UBB, UBC, UBE2S, UCHL1, UCP3, UGCG, ULBP1, UNC80, UPP1, UQCRHL, VASN, VAV1, VEGFD, VGF, VMO1, VPREB3, VWA3A, VWA5B2, WDR38, WDR47, WDR49, WNT4, WNT9A, WTIP, ZACN, ZC3H12A, ZFAND2A, ZFP36, ZMAT5, ZMYND15, ZNF296, ZNF382, ZNF439, ZNF473, ZNF490, ZNF547, ZNF57, ZNF622, ZNF628, ZNF703, ZNF853, ZNF8-ERVK3-1, ZNF92 (PMID 33647349)

Licochalcone B results in decreased expression of mRNA:
- ABCA1, ABCA8, ADAMTS5, ADGRG3, ADGRL2, AGL, AKAP5, ALG9, ANG, APOBR, ARNT2, ARPIN, MT-ATP8, ATP9A, BMPER, BTBD8, BTN3A1, C10orf95, C11orf86, C13orf46, C5AR2, CACNB2, CARF, CASP14, CCDC68, CDK5R2, CENPE, CHRM3, CHRND, CHRNG, MT-CO1, MT-CO3, CPS1, CRISPLD1, CRYBG1, CTAGE4, CXCL8, CXXC4, CYGB, DDX60, DHFR2, DIO2, DIXDC1, DLG3, DMBT1, DNAJC28, DTX3L, EDDM13, EDNRA, EGFL8, EHF, EPHA3, ERLIN2, EYS, F2R, FAM78A, FRY, FUT1, FYCO1, GALNTL6, GFI1, HOXC4, IFIH1, IGFL4, IL17REL, IL1A, IL1B, IL1R1, IL2RB, IL6, INHBE, KCNH5, KCNK3, KIAA0825, KLHL13, KNDC1, KRABD2, LGSN, LINC03040, LNX1, LRFN1, LRGUK, LRRIQ3, LTBP1, MAML2, MANSC1, MARCHF1, MARCOL, MASP1, MEIS1, MEOX1, MEX3A, MIR125B1, MIR126, MIR1260A, MIR1260B, MIR1268A, MIR1268B, MIR1303, MIR148A, MIR16-1, MIR181A1, MIR181B1, MIR191, MIR210, MIR222, MIR23B, MIR25, MIR26A2, MIR27A, MIR27B, MIR296, MIR301A, MIR30B, MIR30C1, MIR30D, MIR335, MIR33A, MIR33B, MIR365A, MIR374B, MIR424, MIR4286, MIR4454, MIR4521, MIR484, MIR5100, MIR615, MIR671, MIR675, MIR760, MIR7974, MIR7977, MIR874, MIR92A1, MIRLET7C, MIRLET7E, MKRN2OS, MN1, MNS1, MRTFB, MUC6, MYT1L, NCCRP1, MT-ND2, MT-ND3, MT-ND4, MT-ND4L, MT-ND5, MT-ND6 (PMID 33647349)
- NEU4, NEURL1B, NLRC3, NPY4R, NPY4R2, NR1I3, NREP, NTSR1, NUDT12, OTULINL, P2RY6, PABPC4L, PADI2, PALMD, PARP9, PCDHB10, PCDHB12, PCDHB13, PCDHB16, PCDHGA1, PCDHGA10, PCSK1, PDE3A, PDGFB, PHLDB2, PLA2G4A, PLD1, PLEKHA2, PLEKHG6, POTEF, PPEF1, PZP, RARRES2, RASSF2, RASSF9, RGS9BP, RIBC2, RNF150, RORB, RP1L1, RPS6KA2, RUNX2, SAMD5, SAMD9, SCN3B, SEMA5A, SH3PXD2A, SLC12A7, SLC13A4, SLC16A6, SLC16A7, SLC16A9, SLC22A2, SLC6A15, SLC7A8, SLITRK5, SLITRK6, SMARCAD1, SORBS2, SPATA31H1, SSTR1, STC1, STEAP4, SV2B, SYTL5, TCIM, TGFB2, TMEM178B, TMEM61, TMEM92, TMT1A, TNFSF15, TNS1, TRAPPC3L, TSPAN19, TSPAN5, TTC39B, TXNIP, ZMYM3, ZNF518A, ZNF792, ZNF827, ZNF831, ZNF860 (PMID 33647349)
- CCNA2, CDK1, CDK2 (PMID 24384411)

Licochalcone B results in increased phosphorylation of protein:
- ATM, CHEK2, H2AX, MAPK1, MAPK3, MAPK8, MAPK9 (PMID 35948134)

Licochalcone B results in decreased expression of protein:
- BCL2, BIRC5, CDC25A, CDC25B (PMID 24384411)
- CCNB1, EIF2AK3 (PMID 35948134)

Licochalcone B results in increased expression of protein:
- CDKN1B, DDIT3, TNFRSF10A, TNFRSF10B (PMID 35948134)
- BAX (PMID 24384411)

Licochalcone B results in increased cleavage of protein:
- CASP8, PARP1 (PMID 35948134)

Licochalcone B results in increased activity of protein:
- CASP3 (PMID 24384411)

Licochalcone B results in decreased phosphorylation of protein:
- RPS6KB1 (PMID 35948134)

Interactions in context:
- TNFRSF10B protein promotes the reaction [licochalcone B results in increased cleavage of CASP8 protein] (PMID 35948134)
- licochalcone B results in decreased expression of and results in decreased phosphorylation of CDK1 protein (PMID 35948134)
- 2-(2-amino-3-methoxyphenyl)-4H-1-benzopyran-4-one inhibits the reaction [licochalcone B results in increased cleavage of PARP1 protein] (PMID 35948134)
- pyrazolanthrone inhibits the reaction [licochalcone B results in increased expression of PARP1 protein] (PMID 35948134)
- TNFRSF10B protein promotes the reaction [licochalcone B results in increased cleavage of PARP1 protein] (PMID 35948134)
- 2-(2-amino-3-methoxyphenyl)-4H-1-benzopyran-4-one inhibits the reaction [licochalcone B results in increased expression of TNFRSF10B protein] (PMID 35948134)
- pyrazolanthrone inhibits the reaction [licochalcone B results in increased expression of TNFRSF10B protein] (PMID 35948134)

Effects on cell and tissue processes:
- licochalcone B affects cell cycle phase transition, in Hep G2 Cells (PMID 35948134)
- licochalcone B affects negative regulation of cell population proliferation, in Urinary Bladder, Cell Line, Tumor (PMID 24384411)
- licochalcone B affects positive regulation of apoptotic process, in Urinary Bladder, Cell Line, Tumor (PMID 24384411)
- [licochalcone B results in increased expression of TNFRSF10B protein] which results in increased positive regulation of apoptotic process, in Hep G2 Cells (PMID 35948134)
- licochalcone B results in increased positive regulation of apoptotic process, in Hep G2 Cells (PMID 35948134)
- licochalcone B affects regulation of cell cycle, in Urinary Bladder, Cell Line, Tumor (PMID 24384411)
